Two possible models for GPI biosynthetic pathway
Analysis of Membrane Topology and Identification of Essential Residues for the Yeast Endoplasmic Reticulum Inositol Acyltransferase Gwt1p. Koji Sagane, et al. J Biol Chem. 2011 Apr 22;286(16):14649-14658. PMC3077662, F1

Two possible models for GPI biosynthetic pathway. A, if inositol acylation by Gwt1p occurs on the luminal side of the ER, GlcN-PI would flip from the cytoplasmic face to the luminal face of the ER membrane. B, if Arv1p is a flippase, GlcN-(acyl)PI, rather than GlcN-PI, would flip, and in this case, Gwt1p should function on the cytoplasmic face of the ER membrane.
